A compound

## Properties
- Formula: C12H24N2O3
- Exact mass: 244.1787
- Mol weight: 244.33

## Reactions
- this compound + H2O <=> 2 6-Aminohexanoate (R00059, EC 3.5.1.46)
- 1,8-Diazacyclotetradecane-2,9-dione + H2O <=> this compound (R03448, EC 3.5.2.12)
- [N-(6-Aminohexanoyl)]n <=> this compound (R10979, EC 3.5.1.117, 3.5.1.46)

## Pathways
- Caprolactam degradation (map00930)
- Microbial metabolism in diverse environments (map01120)

## Classification
- Lipids > FA  Fatty acyls > FA00 Other Fatty Acyls

The compound described above: N-(6-Aminohexanoyl)-6-aminohexanoate
KEGG compound C01255

## Cross-references
- PubChem: 4475
- ChEBI: 16780 49255
- LIPIDMAPS: LMFA00000009
- J-GLOBAL: J796.788H
